MNXR167477: reaction in the MetaNetX namespace

Reaction: 2-(9Z-octadecenoyl)-glycerol (MNXM12267) + (9Z)-octadecenoate (MNXM1364393) + H(+) (MNXM1) = 1,2-di-(9Z-octadecenoyl)-sn-glycerol (MNXM741599) + H2O (WATER)
Mass and charge balanced.

The same reaction in each source database:
- Rhea 38511: 1,2-di-(9Z-octadecenoyl)-sn-glycerol + H2O = 2-(9Z-octadecenoyl)-glycerol + (9Z)-octadecenoate + H(+)
